IL11-sIL11RA-sIL-6ST receptor-ligand buffering complex
Organism: Homo sapiens
Complex Portal accession: CPX-9801
Also called: IL11-sIL11R-sgp130 cytokine antagonist complex
Assembly: Heterohexamer

Antagonist cytokine-receptor complex that acts as a buffer to IL11 activity. IL11 binds to a soluble form of its specific receptor component, sIL11RA, and recruits a soluble form of IL6ST (sIL6ST) to form a complex which abrogates IL11-mediated trans-signalling.

Properties: Complex is formed in three steps, where IL11-IL11RA forms a binary complex that binds the first sIL6ST molecule, resulting in a trimeric intermediate, after which, two trimers associate to complete complex formation. Initial complex formation between IL11:IL11RA is mediated through IL11's site-I, after which IL11 engages two molecules of sIL6ST via site-II and site-III. sIL6ST possesses domains D1-D3 which are involved in cytokine binding, but lacks the membrane proximal regions D4-D6, which are required for signal activation.

Gene Ontology: receptor complex (GO:0043235); negative regulation of cytokine activity (GO:0060302); negative regulation of cytokine-mediated signaling pathway (GO:0001960)

Components:
IL11 (Interleukin-11, UniProt P20809), 2 copies
IL6ST (Interleukin-6 receptor subunit beta, UniProt P40189-2), 2 copies
IL11RA processed chain (Interleukin-11 receptor subunit alpha, UniProt Q14626-PRO_0000450688), 2 copies

PDB structures: 8DPU
EMDB maps: EMD-27641
Evidence: physical interaction evidence used in manual assertion (ECO:0000353); wwpdb:8DPS
References: PMID 37985757, PMID 34689057, PMID 33262481, PMID 26876177, PMID 12829785